TRNA-queuosine biosynthesis in Xanthomonas euvesicatoria pv. vesicatoria (strain 85-10) (Xanthomonas campestris pv. vesicatoria)

Class: tRNA modification

Member: S-adenosylmethionine:tRNA ribosyltransferase-isomerase, gene queA (XCV2696), UniProt Q3BS36, EC 2.4.99.17
  7-aminomethyl-7-carbaguanosine(34) in tRNA + S-adenosyl-L-methionine = epoxyqueuosine(34) in tRNA + adenine + L-methionine + 2 H(+) [RHEA:32155]
  Location: Cytoplasm
  Evidence for the pathway: by sequence model
Member: NADPH-dependent 7-cyano-7-deazaguanine reductase, gene queF (XCV3963), UniProt Q3BNG9, EC 1.7.1.13
  7-aminomethyl-7-carbaguanine + 2 NADP(+) = 7-cyano-7-carbaguanine + 2 NADPH + 3 H(+) [RHEA:13409]
  Location: Cytoplasm
  Evidence for the pathway: by sequence model
Member: Queuine tRNA-ribosyltransferase, gene tgt (XCV2695), UniProt Q3BS37, EC 2.4.2.29
  7-aminomethyl-7-carbaguanine + guanosine(34) in tRNA = 7-aminomethyl-7-carbaguanosine(34) in tRNA + guanine [RHEA:24104]
  Cofactors: Zn(2+)
  Evidence for the pathway: by sequence model
